iCBG21FR (BioModels MODEL2102050001): G cgb00053
Organism: Corynebacterium glutamicum ATCC 13032
16 reactions and 11 genes.

1. Aminobutyraldehyde dehydrogenase, EC 1.2.1.3, 1.2.1.-, 1.2.1.19
   4-Aminobutanal + H2O + NAD+ -> 4-Aminobutanoate + NADH + 2 H+  (cytosol)
   Genes: lcl_NC_006958_1_prot_WP_011013661_1_441 or lcl_NC_006958_1_prot_WP_011013720_1_527 or lcl_NC_006958_1_prot_WP_011015295_1_2545

2. Aldehyde dehydrogenase  formaldehyde  NAD, EC 1.2.1.46
   NAD+ + H2O + Formaldehyde -> NADH + 2 H+ + Formate  (cytosol)
   Genes: lcl_NC_006958_1_prot_WP_003863269_1_315 or lcl_NC_006958_1_prot_WP_011013571_1_326 or lcl_NC_006958_1_prot_WP_011013720_1_527 or lcl_NC_006958_1_prot_WP_011015295_1_2545

3. Aldehyde dehydrogenase (acetaldehyde, NAD), EC 1.2.1.5, 1.2.1.3
   NAD+ + H2O + Acetaldehyde -> NADH + Acetate + 2 H+  (cytosol)
   Genes: lcl_NC_006958_1_prot_WP_011013720_1_527 or lcl_NC_006958_1_prot_WP_011015295_1_2545 or lcl_NC_006958_1_prot_WP_011015386_1_2669 or lcl_NC_006958_1_prot_WP_011265946_1_2345

4. Aldehyde dehydrogenase (acetaldehyde, NADP), EC 1.2.1.5, 1.2.1.4, 1.2.1.-
   H2O + Acetaldehyde + NADP+ -> Acetate + NADPH + 2 H+  (cytosol)
   Genes: lcl_NC_006958_1_prot_WP_011013720_1_527 or lcl_NC_006958_1_prot_WP_011015386_1_2669

5. Aldehyde dehydrogenase  propanal  NAD
   H2O + NAD+ + Propanal -> NADH + Propionate (n-C3:0) + 2 H+  (cytosol)
   Genes: lcl_NC_006958_1_prot_WP_011013720_1_527 or lcl_NC_006958_1_prot_WP_011015295_1_2545

6. Aldehyde dehydrogenase  aminoacetaldehyde  NAD
   Aminoacetaldehyde + NAD+ + H2O -> NADH + H+ + Glycine  (cytosol)
   Genes: lcl_NC_006958_1_prot_WP_011013720_1_527 or lcl_NC_006958_1_prot_WP_011015295_1_2545

7. Aldehyde dehydrogenase (butanal, NAD)
   H2O + NAD+ + Butanal -> NADH + 2 H+ + Butyrate (n-C4:0)  (cytosol)
   Genes: lcl_NC_006958_1_prot_WP_011013720_1_527 or lcl_NC_006958_1_prot_WP_011015295_1_2545

8. Aldehyde dehydrogenase  hexanal  NAD, EC 1.2.1.5, 1.2.1.36, 1.2.1.3, 1.2.1.48
   NAD+ + H2O + Hexanal -> NADH + 2 H+ + Hexanoate (n-C6:0)  (cytosol)
   Genes: lcl_NC_006958_1_prot_WP_011013720_1_527 or lcl_NC_006958_1_prot_WP_011015295_1_2545

9. Betaine-aldehyde dehydrogenase, EC 1.2.1.8
   NAD+ + H2O + Betaine aldehyde -> NADH + 2 H+ + Glycine betaine  (cytosol)
   Genes: lcl_NC_006958_1_prot_WP_011013720_1_527

10. Betaine-aldehyde dehydrogenase, EC 1.2.1.8
   H2O + Betaine aldehyde + NADP+ -> 2 H+ + NADPH + Glycine betaine  (cytosol)
   Genes: lcl_NC_006958_1_prot_WP_011013720_1_527

11. Glycolaldehyde dehydrogenase, EC 1.2.1.21
   Glycolaldehyde + H2O + NAD+ -> NADH + 2 H+ + Glycolate  (cytosol)
   Genes: lcl_NC_006958_1_prot_WP_011013720_1_527 or lcl_NC_006958_1_prot_WP_011015295_1_2545

12. Glyoxylate oxidase
   Glyoxylate + H2O + NAD+ -> NADH + 2 H+ + Oxalate  (cytosol)
   Genes: lcl_NC_006958_1_prot_WP_011013720_1_527 or lcl_NC_006958_1_prot_WP_011015295_1_2545 or lcl_NC_006958_1_prot_WP_011015386_1_2669

13. D-Glyceraldehyde dehydrogenase, EC 1.2.1.3
   D-Glyceraldehyde + NAD+ + H2O -> (R)-Glycerate + NADH + 2 H+  (cytosol)
   Genes: lcl_NC_006958_1_prot_WP_011013720_1_527 or lcl_NC_006958_1_prot_WP_011015295_1_2545 or lcl_NC_006958_1_prot_WP_011015386_1_2669

14. Lactaldehyde dehydrogenase, EC 1.2.1.22
   L-Lactaldehyde + NAD+ + H2O -> NADH + 2 H+ + L-Lactate  (cytosol)
   Genes: lcl_NC_006958_1_prot_WP_011013720_1_527 or lcl_NC_006958_1_prot_WP_011015295_1_2545 or lcl_NC_006958_1_prot_WP_011015386_1_2669

15. Succinate-semialdehyde dehydrogenase (NADP), EC 1.2.1.79, 1.2.1.16
   H2O + NADP+ + Succinic semialdehyde -> Succinate + 2 H+ + NADPH  (cytosol)
   Genes: lcl_NC_006958_1_prot_WP_011013348_1_51 or lcl_NC_006958_1_prot_WP_011013720_1_527 or lcl_NC_006958_1_prot_WP_011015326_1_2588

16. UDPglucose 6-dehydrogenase, EC 1.1.1.22
   2 NAD+ + H2O + UDPglucose -> 2 NADH + UDP-D-glucuronate + 3 H+  (cytosol)
   Genes: lcl_NC_006958_1_prot_WP_011013598_1_353 or lcl_NC_006958_1_prot_WP_162467876_1_2720